Curated chemical-gene interactions, Comparative Toxicogenomics Database
Organism: Salmo salar

The compound binds to protein:
- ESR1 (PMID 11944962)

Compound: 11-ketotestosterone (MeSH C003600)
